5HT3 type receptor mediated signaling pathway

Organism: multiple species (generic pathway)
Source: PANTHER Pathway P04375

No pathway definition

Outcomes:
- Nausea Vomiting: activated by: Na+
- depolarization: activated by: Na+

Steps (the source gives no order; links and order are inferred where one step's product is used by another), forming a cycle whose starting point here is arbitrary:

(1) Transport
Reaction: 5HT+ + Cl- + Na+ => Cl- [cytosol] + Na+ [cytosol] + 5HT+ [cytosol]
Activated by: 5HT transporter [cytosol]
Inhibitors (-): Imipramine [cytosol]
Where:
  5HT transporter: family of Homo sapiens SLC6A4; Bos taurus SLC6A4; Canis lupus familiaris SLC6A4; Macaca mulatta SLC6A4; Mus musculus Slc6a4; Pan troglodytes SLC6A4; Rattus norvegicus Slc6a4
Leads to: step 2

(2) Transport
Reaction: 5HT+ [cytosol] => 5HT+
Catalysed by: 5HT vesicular transporter
Inhibitors (-): reserpine [cytosol]
Where:
  5HT vesicular transporter: family of Homo sapiens SLC18A1, SLC18A2; Anopheles gambiae AGAP004476; Bos taurus SLC18A2; Caenorhabditis elegans cat-1; Drosophila melanogaster Vmat; Macaca mulatta SLC18A1, SLC18A2; Mus musculus Slc18a2, Slc18a1; Pan troglodytes SLC18A1, SLC18A2; Rattus norvegicus Slc18a2, Slc18a1
Leads to: step 3

(3) Transport
Reaction: 5HT+ => 5HT+
Activated by: SNARE Complex
Where:
  SNARE Complex: family of Homo sapiens SNAP23, VAMP2, STX3, VAMP8, SNAP29, VAMP3, SNAP25, VAMP1; Arabidopsis thaliana SNAP29, SNAP33, SNAP30; Aspergillus nidulans FGSC A4 ANIA_08769; Bos taurus VAMP2, VAMP1, SNAP25, VAMP8, VAMP3; Caenorhabditis briggsae A0AAE9JL12; Caenorhabditis elegans ric-4, snb-1, aex-4, snap-29; Canis lupus familiaris VAMP8; Danio rerio vamp2, vamp8, snap25b, stx3b, snap25a; Drosophila melanogaster Syb, nSyb, Snap25, Snap24, Snap29; Gallus gallus SNAP25; Macaca mulatta VAMP8, SNAP25, STX3, VAMP2, SNAP29, SNAP23; Monodelphis domestica F6XYX9, STX3, SNAP25; Mus musculus Vamp8, Vamp2, Snap25, Vamp3, Stx3, Snap29, Vamp1, Snap23; Ornithorhynchus anatinus SNAP25; Pan troglodytes SNAP23, SNAP25, STX3, VAMP3, VAMP2, SNAP29; Rattus norvegicus Vamp2, Stx3, Snap29, Vamp8, Vamp1, Vamp3; Saccharomyces cerevisiae S288C SNC1, SNC2; Schizosaccharomyces pombe 972h- syb1; Strongylocentrotus purpuratus GeneID_373401
Leads to: step 1, step 4

(4) Heterodimer association
Reaction: 5HT3 receptor + 5HT+ => Complex (5HT3 Rec/5HT+)
Inhibitors (-): metoclopramine | ondansetron (Zofran)
Where:
  Complex (5HT3 Rec/5HT+) = complex of 5HT+, 5HT3 receptor {active}
Leads to: step 5, step 6, step 7

(5) Transport
Reaction: Ca2+ => Ca2+
Activated by: Complex (5HT3 Rec/5HT+)

(6) Transport
Reaction: Na+ => Na+
Activated by: Complex (5HT3 Rec/5HT+)

(7) Transport
Reaction: K+ => K+
Activated by: Complex (5HT3 Rec/5HT+)

(8) Transport
Reaction: K+ [cytosol] => K+
Activated by: K+ channel {active} [cytosol]
Where:
  K+ channel: family of Homo sapiens KCNK9, KCNK3; Bos taurus KCNK9; Danio rerio kcnk3a; Monodelphis domestica KCNK3; Mus musculus Kcnk9, Kcnk3; Rattus norvegicus Kcnk9, Kcnk3

Members (13): KCNK3, KCNK9, SLC18A1, SLC18A2, SLC6A4, SNAP23, SNAP25, SNAP29, STX3, VAMP1, VAMP2, VAMP3, VAMP8